One subsystem of iRC1080, a genome-scale metabolic model of Chlamydomonas reinhardtii: 21 reactions and 15 genes.

reaction | equation | compartment | EC | gene rule | PMID
1-aminocyclopropane-1-carboxylate aminohydrolase (isomerizing), chloroplast | 1-Aminocyclopropane-1-carboxylate + H2O ⇌ 2-Oxobutanoate + Ammonium | chloroplast | 3.5.99.7 | CRv4_Au5_s7_g13823_t1 | -
Propanoyl-CoA:formate C-propanoyltransferase, chloroplast | 2-Oxobutanoate + Coenzyme A → Formate + Propanoyl-CoA | chloroplast | 2.3.1.54 | CRv4_Au5_s1_g1862_t1 | -
1-aminocyclopropane-1-carboxylate aminohydrolase (isomerizing), mitochondria | 1-Aminocyclopropane-1-carboxylate + H2O ⇌ 2-Oxobutanoate + Ammonium | mitochondria | 3.5.99.7 | CRv4_Au5_s7_g13823_t1 | -
Propanoyl-CoA:formate C-propanoyltransferase, mitochondria | 2-Oxobutanoate + Coenzyme A → Formate + Propanoyl-CoA | mitochondria | 2.3.1.54 | CRv4_Au5_s1_g1862_t1 | -
Propionyladenylate:CoA propionyltransferase | Coenzyme A + Propionyladenylate ⇌ AMP + H+ + Propanoyl-CoA | mitochondria | - | CRv4_Au5_s7_g14502_t1 | -
ATP:propanoate adenyltransferase | ATP + Propionate (n-C3:0) ⇌ Propionyladenylate + Diphosphate | mitochondria | - | CRv4_Au5_s7_g14502_t1 | -
ATP:propanoate phosphotransferase, chloroplast | ATP + Propionate (n-C3:0) ⇌ ADP + Propanoyl phosphate | chloroplast | 2.7.2.15 | CRv4_Au5_s17_g7241_t1 or CRv4_Au5_s9_g15407_t1 | -
Propanoyl-CoA:phosphate propanoyltransferase, chloroplast | Coenzyme A + Propanoyl phosphate → Phosphate + Propanoyl-CoA | chloroplast | 2.3.1.8, 2.3.1.222 | CRv4_Au5_s17_g7027_t1 or CRv4_Au5_s9_g15405_t1 | -
ATP:propanoate phosphotransferase, mitochondria | ATP + Propionate (n-C3:0) ⇌ ADP + Propanoyl phosphate | mitochondria | 2.7.2.15 | CRv4_Au5_s17_g7241_t1 or CRv4_Au5_s9_g15407_t1 | -
Propanoyl-CoA:phosphate propanoyltransferase, mitochondria | Coenzyme A + Propanoyl phosphate → Phosphate + Propanoyl-CoA | mitochondria | 2.3.1.8, 2.3.1.222 | CRv4_Au5_s17_g7027_t1 or CRv4_Au5_s9_g15405_t1 | -
3-Hydroxypropionyl-CoA hydro-lyase, mitochondria | H2O + Propenoyl-CoA ⇌ 3-Hydroxypropionyl-CoA | mitochondria | 4.2.1.17, 4.2.1.116 | CRv4_Au5_s10_g896_t1 or CRv4_Au5_s16_g6952_t1 or CRv4_Au5_s3_g10962_t1 | -
Malonyl-CoA decarboxylase | Malonyl CoA C24H33N7O19P3S → Acetyl-CoA + CO2 | cytosol | 4.1.1.9 | CRv4_Au5_s2_g9704_t1 | -
3-oxopropionyl-CoA:NAD+ oxidoreductase | H+ + Malonyl CoA C24H33N7O19P3S + Nicotinamide adenine dinucleotide phosphate - reduced ⇌ 3-oxopropionyl-CoA + H2O + Nicotinamide adenine dinucleotide phosphate | cytosol | - | - | -
3-hydroxypropionyl-CoA:NADP+ oxidoreductase | 3-oxopropionyl-CoA + H+ + Nicotinamide adenine dinucleotide phosphate - reduced ⇌ 3-Hydroxypropionyl-CoA + Nicotinamide adenine dinucleotide phosphate | cytosol | 1.1.1.- | - | -
3-hydroxyisobutyryl-CoA hydrolase | 3-Hydroxypropionyl-CoA + H2O → 3-Hydroxypropanoate + Coenzyme A + H+ | cytosol | 3.1.2.4 | CRv4_Au5_s13_g5040_t1 | -
3-Hydroxypropionyl-CoA hydro-lyase | 3-Hydroxypropionyl-CoA ⇌ H2O + Propenoyl-CoA | cytosol | 4.2.1.17, 4.2.1.116 | CRv4_Au5_s16_g6952_t1 or CRv4_Au5_s2_g8635_t1 | -
Propanoyl-CoA:NADP+ 2-oxidoreductase | Nicotinamide adenine dinucleotide phosphate + Propanoyl-CoA ⇌ H+ + Nicotinamide adenine dinucleotide phosphate - reduced + Propenoyl-CoA | cytosol | 1.3.1.-, 1.3.1.84 | - | -
Propanoyl-CoA:NADP+ 2-oxidoreductase, nucleus | Nicotinamide adenine dinucleotide phosphate + Propanoyl-CoA ⇌ H+ + Nicotinamide adenine dinucleotide phosphate - reduced + Propenoyl-CoA | nucleus | 1.3.1.-, 1.3.1.84 | - | -
Acetyl-CoA synthase (propionate) | ATP + Coenzyme A + Propionate (n-C3:0) → AMP + Propanoyl-CoA + Diphosphate | cytosol | 6.2.1.17 | CRv4_Au5_s23_g9850_t1 | -
Propanoate:CoA ligase (AMP-forming), chloroplast | ATP + Coenzyme A + Propionate (n-C3:0) → AMP + H+ + Propanoyl-CoA + Diphosphate | chloroplast | 6.2.1.17 | CRv4_Au5_s23_g9903_t1 | -
Propanoate:CoA ligase (AMP-forming), mitochondria | ATP + Coenzyme A + Propionate (n-C3:0) → AMP + H+ + Propanoyl-CoA + Diphosphate | mitochondria | 6.2.1.17 | CRv4_Au5_s7_g14502_t1 | -

Genes: CRv4_Au5_s7_g13823_t1, CRv4_Au5_s7_g14502_t1, CRv4_Au5_s17_g7241_t1, CRv4_Au5_s9_g15407_t1, CRv4_Au5_s13_g5040_t1, CRv4_Au5_s16_g6952_t1, CRv4_Au5_s2_g8635_t1, CRv4_Au5_s10_g896_t1, CRv4_Au5_s3_g10962_t1, CRv4_Au5_s2_g9704_t1, CRv4_Au5_s1_g1862_t1, CRv4_Au5_s17_g7027_t1, CRv4_Au5_s9_g15405_t1, CRv4_Au5_s23_g9850_t1, CRv4_Au5_s23_g9903_t1

Subsystem: Propanoate metabolism